Alkaloid biosynthesis in Camellia sinensis (Tea plant) (Thea sinensis)

Class: Alkaloid biosynthesis

Member: 3,7-dimethylxanthine N-methyltransferase TCS1, gene TCS1, UniProt Q9FZN8, EC 2.1.1.160
  7-methylxanthine + S-adenosyl-L-methionine => theobromine + S-adenosyl-L-homocysteine + H(+) [RHEA:24604] PMID:10984041, PMID:16333668, PMID:26773541, PMID:30303011
  theobromine + S-adenosyl-L-methionine => caffeine + S-adenosyl-L-homocysteine + H(+) [RHEA:20944] PMID:10984041, PMID:16333668, PMID:26773541, PMID:30303011
  1,7-dimethylxanthine + S-adenosyl-L-methionine => caffeine + S-adenosyl-L-homocysteine + H(+) [RHEA:10280] PMID:10984041, PMID:16333668
  Cofactors: Mg(2+)
  Evidence for the pathway: experimental (PMID:10984041)
Member: Caffeine synthase 3, gene TCS1E, UniProt A0A0S2PM82, EC 2.1.1.160
  theobromine + S-adenosyl-L-methionine => caffeine + S-adenosyl-L-homocysteine + H(+) [RHEA:20944] PMID:26773541
  7-methylxanthine + S-adenosyl-L-methionine => theobromine + S-adenosyl-L-homocysteine + H(+) [RHEA:24604] PMID:26773541
  Cofactors: Mg(2+)
  Function: Involved in the biosynthesis of caffeine (PubMed:26773541). Catalyzes the conversion of 7-methylxanthine (7mX) to theobromine and of theobromine to caffeine (PubMed:26773541).
  Evidence for the pathway: by similarity
Member: Probable caffeine synthase 2, gene TCS2, UniProt Q68CM3, EC 2.1.1.160
  7-methylxanthine + S-adenosyl-L-methionine => theobromine + S-adenosyl-L-homocysteine + H(+) [RHEA:24604]
  theobromine + S-adenosyl-L-methionine => caffeine + S-adenosyl-L-homocysteine + H(+) [RHEA:20944]
  1,7-dimethylxanthine + S-adenosyl-L-methionine => caffeine + S-adenosyl-L-homocysteine + H(+) [RHEA:10280]
  Cofactors: Mg(2+)
  Evidence for the pathway: by similarity
Member: Probable caffeine synthase 4, gene TCS4, UniProt L0BWK3, EC 2.1.1.-
  Cofactors: Mg(2+)
  Function: May be involved in the biosynthesis of caffeine.
  Evidence for the pathway: by similarity
Member: Probable caffeine synthase 5, gene TCS5, UniProt L0BUM3, EC 2.1.1.-
  Cofactors: Mg(2+)
  Function: May be involved in the biosynthesis of caffeine.
  Evidence for the pathway: by similarity
